Sildenafil Citrate
Mus musculus, Comparative Toxicogenomics Database, MeSH D000068677

Sildenafil Citrate results in increased expression of mRNA:
- Adipoq, Cebpa, Cebpb, Fabp4, Fasn, Pparg, Slc2a4 (PMID 20471953)
- Tuba1a (PMID 27015953)

Sildenafil Citrate results in decreased expression of protein:
- Arg1, Il4ra, Nos2 (PMID 17101732)
- Bcl2, Cat, Sod1 (PMID 38059649)

Sildenafil Citrate results in increased expression of protein:
- Cebpa, Cebpb, Fabp4, Pparg, Slc2a4 (PMID 20471953)
- Trp53 (PMID 38059649)

Sildenafil Citrate results in decreased expression of mRNA:
- Slc2a1, Hif1a, Ldha (PMID 38059649)

Sildenafil Citrate results in increased phosphorylation of protein:
- Creb1 (PMID 27220266)
- Trpc6 (PMID 20177073)

Sildenafil Citrate results in increased activity of protein:
- Nos3 (PMID 23650378)

Interactions in context:
- PRKG1 protein promotes the reaction [Sildenafil Citrate inhibits the reaction [AGT protein modified form results in increased expression of CCN2 mRNA]] (PMID 25139994)
- PRKG1 protein promotes the reaction [Sildenafil Citrate inhibits the reaction [AGT protein modified form results in increased expression of COL1A1 mRNA]] (PMID 25139994)
- PRKG1 protein promotes the reaction [Sildenafil Citrate inhibits the reaction [AGT protein modified form results in increased expression of FN1 mRNA]] (PMID 25139994)
- PRKG1 protein promotes the reaction [Sildenafil Citrate inhibits the reaction [AGT protein modified form results in increased expression of TGFB1 mRNA]] (PMID 25139994)
- Sildenafil Citrate inhibits the reaction [AGT protein modified form results in increased expression of CCN2 mRNA] (PMID 25139994)
- Sildenafil Citrate inhibits the reaction [AGT protein modified form results in increased expression of COL1A1 mRNA] (PMID 25139994)
- Sildenafil Citrate inhibits the reaction [AGT protein modified form results in increased expression of FN1 mRNA] (PMID 25139994)
- Sildenafil Citrate inhibits the reaction [AGT protein modified form results in increased expression of TGFB1 mRNA] (PMID 25139994)
- Sildenafil Citrate inhibits the reaction [Doxorubicin results in decreased expression of BCL2 protein] (PMID 15811867)
- 5-hydroxydecanoic acid inhibits the reaction [Sildenafil Citrate inhibits the reaction [Doxorubicin results in increased activity of CASP3 protein]] (PMID 15811867)
- Cisplatin promotes the reaction [Sildenafil Citrate results in increased cleavage of CASP3 protein] (PMID 38059649)
- Sildenafil Citrate inhibits the reaction [Doxorubicin results in increased activity of CASP3 protein] (PMID 15811867)
- Sildenafil Citrate promotes the reaction [Cisplatin results in increased cleavage of CASP3 protein] (PMID 38059649)
- Sildenafil Citrate results in decreased expression of and results in increased cleavage of CASP3 protein (PMID 38059649)
- Sildenafil Citrate inhibits the reaction [Paroxetine results in decreased activity of CAT protein] (PMID 36740106)
- 8-(4-chlorophenylthio)guanosine 3',5'-cyclic monophosphorothioate inhibits the reaction [Sildenafil Citrate results in increased expression of CEBPB protein] (PMID 20471953)
- atosiban inhibits the reaction [Sildenafil Citrate results in increased phosphorylation of CREB1 protein] (PMID 27220266)
- Sildenafil Citrate inhibits the reaction [Doxorubicin affects the localization of DES protein] (PMID 15811867)
- 8-(4-chlorophenylthio)guanosine 3',5'-cyclic monophosphorothioate inhibits the reaction [Sildenafil Citrate results in increased expression of FABP4 protein] (PMID 20471953)
- Sildenafil Citrate inhibits the reaction [Streptozocin results in decreased expression of FSHB protein] (PMID 30365938)
- Sildenafil Citrate inhibits the reaction [Paroxetine results in increased activity of GPT protein] (PMID 36740106)
- Sildenafil Citrate inhibits the reaction [4-(3-Butoxy-4-methoxybenzyl)-2-imidazolidinone results in decreased expression of IL4 protein] (PMID 15169552)
- Sildenafil Citrate inhibits the reaction [4-(3-Butoxy-4-methoxybenzyl)-2-imidazolidinone results in decreased expression of IL5 protein] (PMID 15169552)
- 8-(4-chlorophenylthio)guanosine 3',5'-cyclic monophosphorothioate inhibits the reaction [Sildenafil Citrate promotes the reaction [INS1 protein results in increased import of Blood Glucose]] (PMID 20471953)
- Sildenafil Citrate promotes the reaction [INS1 protein results in increased import of Glucose] (PMID 20471953)
- Sildenafil Citrate inhibits the reaction [Streptozocin results in decreased expression of LHB protein] (PMID 30365938)
- 8-(4-chlorophenylthio)guanosine 3',5'-cyclic monophosphorothioate inhibits the reaction [Sildenafil Citrate results in increased expression of PPARG protein] (PMID 20471953)
- PRKG1 protein results in increased susceptibility to Sildenafil Citrate (PMID 25139994)
- Sildenafil Citrate inhibits the reaction [4-(3-Butoxy-4-methoxybenzyl)-2-imidazolidinone results in decreased expression of TNF protein] (PMID 15169552)

Effects on cell and tissue processes:
- Sildenafil Citrate inhibits the reaction [Paroxetine affects acrosome assembly], in Epididymis, Spermatozoa (PMID 36740106)
- 8-(4-chlorophenylthio)guanosine 3',5'-cyclic monophosphorothioate inhibits the reaction [Sildenafil Citrate results in increased adipose tissue development], in 3T3-L1 Cells (PMID 20471953)
- Sildenafil Citrate results in increased adipose tissue development, in 3T3-L1 Cells (PMID 20471953)
- Sildenafil Citrate inhibits the reaction [Paroxetine results in increased alkaline phosphatase activity], in Serum (PMID 36740106)
- 5-hydroxydecanoic acid inhibits the reaction [Sildenafil Citrate inhibits the reaction [Doxorubicin results in increased apoptotic process]], in Myocytes, Cardiac (PMID 15811867)
- Sildenafil Citrate inhibits the reaction [Doxorubicin results in increased apoptotic process], in Myocytes, Cardiac (PMID 15811867)
- Sildenafil Citrate inhibits the reaction [Doxorubicin results in decreased cardiac muscle contraction], in Heart (PMID 15811867)
- Sildenafil Citrate inhibits the reaction [[Paroxetine affects glutathione metabolic process] which results in decreased abundance of Glutathione], in Epididymis (PMID 36740106)
- Sildenafil Citrate inhibits the reaction [Paroxetine results in increased inflammatory response], in Epididymis (PMID 36740106)
- Sildenafil Citrate results in decreased lactate biosynthetic process, in Ascitic Fluid (PMID 38059649)
- Sildenafil Citrate inhibits the reaction [Paroxetine results in increased L-aspartate:2-oxoglutarate aminotransferase activity], in Serum (PMID 36740106)
- Sildenafil Citrate inhibits the reaction [[Paroxetine results in increased lipid oxidation] which results in increased abundance of Malondialdehyde], in Testis (PMID 36740106)
- Sildenafil Citrate inhibits the reaction [[Paroxetine results in increased lipid oxidation] which results in increased abundance of Malondialdehyde], in Epididymis (PMID 36740106)
- Sildenafil Citrate results in increased lymphocyte activation, in CD8-Positive T-Lymphocytes (PMID 17101732)
- Sildenafil Citrate inhibits the reaction [[Paroxetine affects nitric oxide metabolic process] which results in decreased abundance of Nitric Oxide], in Serum (PMID 36740106)
- Cisplatin promotes the reaction [Sildenafil Citrate results in increased positive regulation of apoptotic process], in Tumor Cells, Cultured (PMID 38059649)
- Sildenafil Citrate promotes the reaction [Cisplatin results in increased positive regulation of apoptotic process], in Tumor Cells, Cultured (PMID 38059649)
- Sildenafil Citrate results in increased positive regulation of apoptotic process, in Tumor Cells, Cultured (PMID 38059649)
- Sildenafil Citrate results in increased positive regulation of gluconeogenesis, in Ascitic Fluid (PMID 38059649)
- Cisplatin promotes the reaction [Sildenafil Citrate results in increased positive regulation of reactive oxygen species biosynthetic process], in Tumor Cells, Cultured (PMID 38059649)
- Sildenafil Citrate promotes the reaction [Cisplatin results in increased positive regulation of reactive oxygen species biosynthetic process], in Tumor Cells, Cultured (PMID 38059649)
- 5-hydroxydecanoic acid inhibits the reaction [Sildenafil Citrate inhibits the reaction [Doxorubicin results in decreased regulation of mitochondrial membrane potential]], in Myocytes, Cardiac, Cells, Cultured (PMID 15811867)
- Sildenafil Citrate inhibits the reaction [Doxorubicin results in decreased regulation of mitochondrial membrane potential], in Myocytes, Cardiac, Cells, Cultured (PMID 15811867)
- Sildenafil Citrate inhibits the reaction [Paroxetine affects spermatogenesis], in Epididymis, Spermatozoa (PMID 36740106)
- ADRB3 protein affects the reaction [Sildenafil Citrate inhibits the reaction [Isoproterenol results in increased striated muscle contraction]], in Heart, Muscle Cells (PMID 20107996)
- DT-2 compound inhibits the reaction [Sildenafil Citrate inhibits the reaction [Isoproterenol results in increased striated muscle contraction]], in Heart, Muscle Cells (PMID 20107996)
- L 748,337 inhibits the reaction [Sildenafil Citrate inhibits the reaction [Isoproterenol results in increased striated muscle contraction]], in Heart, Muscle Cells (PMID 20107996)
- [Sildenafil Citrate co-treated with cilostamide] inhibits the reaction [Isoproterenol results in increased striated muscle contraction], in Heart, Muscle Cells (PMID 20107996)
- Sildenafil Citrate inhibits the reaction [2-(3,4-dimethoxybenzyl)-7-(1-(1-hydroxyethyl)-4-phenylbutyl)-5-methylimidazo(5,1-f)(1,2,4)triazin-4 (3H)-one promotes the reaction [Isoproterenol results in increased striated muscle contraction]], in Heart, Muscle Cells (PMID 20107996)
- Sildenafil Citrate inhibits the reaction [Isoproterenol results in increased striated muscle contraction], in Heart, Muscle Cells (PMID 20107996)
- TNNI1 protein affects the reaction [Sildenafil Citrate inhibits the reaction [Isoproterenol results in increased striated muscle contraction]], in Heart, Muscle Cells (PMID 20107996)
- Sildenafil Citrate inhibits the reaction [Paroxetine results in decreased superoxide dismutase activity], in Testis (PMID 36740106)
- Sildenafil Citrate inhibits the reaction [Paroxetine results in decreased superoxide dismutase activity], in Epididymis (PMID 36740106)
- Sildenafil Citrate inhibits the reaction [[Paroxetine affects testosterone biosynthetic process] which results in decreased abundance of Testosterone], in Serum (PMID 36740106)
- Sildenafil Citrate inhibits the reaction [Streptozocin results in decreased testosterone biosynthetic process], in Serum (PMID 30365938)
